Simplified cartoon of PRR signaling in epithelial cells showing only the canonical pathway of NFKB activation and some of the key receptors, adaptors, and kinases involved
Epithelial crosstalk at the microbiota–mucosal interface. Jerry M. Wells, et al. Proc Natl Acad Sci U S A. 2011 Mar 15;108(Suppl 1):4607-4614. PMC3063605, F1

Simplified cartoon of PRR signaling in epithelial cells showing only the canonical pathway of NF-κB activation and some of the key receptors, adaptors, and kinases involved. After stimulation of TLRs or NLRs by microbial products, the inhibitor of IkB is phosphorylated, leading to its degradation and the translocation of NF-κB into the nucleus where it activates the expression of cytokines and chemokines and other effectors.

Automatic matches of the figure's words to Mus musculus gene names (unchecked): Tlr1, Tlr2, Tlr6, Tlr4, Tlr9, Tlr5, Dap, Myd88, Tlr7, Tlr8, Tlr3
